ModelSEED biochemistry: reactions without an EC number (Primary Database) (part 17 of 108)

21104 reactions.

H2O + Methanamine + 2 Amicyanin <=> NH3 + Formaldehyde + 2 H+ + 2 Reduced amicyanin
  methylamine:amicyanin oxidoreductase (deaminating), rxn39269; KEGG R00606; Rhea 30207, 30208, 30209, 30210; not balanced as written (CPDFORMERROR)
H2O + Sarcosine + Electron-transferring flavoprotein <=> Glycine + Formaldehyde + Reduced electron-transferring flavoprotein
  sarcosine:electron-transfer flavoprotein oxidoreductase (demethylating), rxn39270; KEGG R00611; not balanced as written (CPDFORMERROR)
H2O + Ester <=> Carboxylic acid + Alcohol
  Carboxylic-ester hydrolase, rxn39271; KEGG R00630; Rhea 13577, 13578, 13579, 13580, 59388, 59389
Sucrose + Protein N-pros-phosphohistidine <=> Protein histidine + Sucrose 6-phosphate
  protein-Npi-phospho-L-histidine:sugar phosphotransferase, rxn39272; KEGG R00811
Glycerol-3-phosphate + C15602 <=> Glycerone-phosphate + p-Hydroquinone
  sn-glycerol 3-phosphate:quinone oxidoreductase, rxn39273; KEGG R00849; not balanced as written (CPDFORMERROR)
ATP + L-Lysine + beta-Alanine <=> ADP + Phosphate + H+ + beta-Alanyl-L-lysine
  L-lysine:beta-alanine ligase (ADP-forming), rxn39275; KEGG R00910; Rhea 59584, 59585, 59586, 59587
ATP + L-Arginine + beta-Alanine <=> ADP + Phosphate + H+ + beta-Alanyl-L-arginine
  L-arginine:beta-alanine ligase (ADP-forming), rxn39276; KEGG R00912; Rhea 59592, 59593, 59594, 59595
beta-Alanine => 3-Nitropropanoate
  unnamed reaction, rxn39277; KEGG R00916; not balanced as written (MI:H:-3/O:2|CI:-1)
2 Glucose-1-phosphate <=> D-glucose-1,6-biphosphate + alpha-D-Glucose
  D-Glucose-1-phosphate:D-glucose-1-phosphate 6-phosphotransferase, rxn39279; KEGG R00960
PPi + Glycerol <=> Phosphate + H+ + DL-Glyceryl 1-phosphate
  diphosphate:glycerol 1-phosphotransferase, rxn39280; dG'0 0.6 +/- 0.6 kcal/mol (eQuilibrator); KEGG R01044
2 S-Adenosyl-L-methionine + 2 H+ + Dethiobiotin + 2 e- + S-donor <=> 2 L-Methionine + BIOT + 2 5'-Deoxyadenosine
  dethiobiotin:sulfur sulfurtransferase, rxn39281; KEGG R01078; not balanced as written (CPDFORMERROR)
2 GSH + Homocystine <=> Oxidized glutathione + 2 Homocysteine
  glutathione:homocystine oxidoreductase, rxn39282; dG'0 -0.7 +/- 0.6 kcal/mol (eQuilibrator); KEGG R01110
Methanol + 2 Cytochrome cL <=> Formaldehyde + 2 H+ + 2 Reduced cytochrome cL
  methanol:ferricytochrome-c oxidoreductase, rxn39283; KEGG R01146; not balanced as written (CPDFORMERROR)
Electron-transferring flavoprotein + Short-chain acyl-CoA <=> Dehydroacyl-CoA + Reduced electron-transferring flavoprotein
  short-chain acyl-CoA:electron-transfer flavoprotein 2,3-oxidoreductase, rxn39284; KEGG R01178; not balanced as written (CPDFORMERROR)
S-Adenosyl-L-methionine + Thiol <=> S-Adenosyl-homocysteine + H+ + Methyl-thioethers
  S-adenosyl-L-methionine:thiol S-methyltransferase, rxn39285; KEGG R01235; Rhea 18277, 18278, 18279, 18280
2 H2O + Lecithin <=> Glycerophosphocholine + 2 Fatty acid
  phosphatidylcholine acylhydrolase, rxn39288; KEGG R01309
O2 + Reduced rubredoxin + Fatty acid <=> H2O + Oxidized rubredoxin + omega-Hydroxy fatty acid
  Fatty acid,reduced rubredoxin:oxygen oxidoreductase (omega-hydroxylating), rxn39289; KEGG R01347; not balanced as written (CPDFORMERROR)
O2 + Reduced flavoprotein + Fatty acid <=> H2O + Oxidized flavoprotein + omega-Hydroxy fatty acid
  Fatty acid,reduced-flavoprotein:oxygen oxidoreductase (omega-hydroxylating), rxn39290; KEGG R01348; not balanced as written (CPDFORMERROR)
S-Adenosyl-L-methionine + Fatty acid <=> S-Adenosyl-homocysteine + H+ + Fatty acid methyl ester
  S-Adenosyl-L-methionine:fatty-acid O-methyltransferase, rxn39291; KEGG R01349
Glycerol + Fatty acid <=> Triglyceride
  Glycerol acylhydrolase, rxn39292; KEGG R01350; not balanced as written (MI:C:2/H:-4/O:1/R:2)
H2O + Glyceride <=> Glycerol + Fatty acid
  1-acylglycerol acylhydrolase, rxn39293; KEGG R01351
H2O + 2-Glyceride <=> Glycerol + Fatty acid
  2-acylglycerol acylhydrolase, rxn39294; KEGG R01352
ATP + Higher fatty acid + Protein L-cysteine <=> PPi + AMP + H+ + Acyl-protein thioester
  long-chain-fatty-acid:protein ligase (AMP-forming), rxn39295; KEGG R01407
H2O + Cholesterol ester <=> Cholesterol + Fatty acid
  cholesterol ester acylhydrolase, rxn39298; KEGG R01462
NADP + Phenylcarbinol <=> NADPH + H+ + Benzaldehyde
  Aromatic alcohol:NADP+ oxidoreductase, rxn39299; dG'0 6.2 +/- 0.4 kcal/mol (eQuilibrator); KEGG R01488; MetaCyc RXN-22623
H2O + O2 + Benzaldehyde => H2O2 + H+ + Benzoate
  aromatic aldehyde:oxygen oxidoreductase, rxn39300; KEGG R01489; MetaCyc RXN-8088; Rhea 58960, 58961, 58962, 58963
O2 + Phenylcarbinol => H2O2 + Benzaldehyde
  aromatic alcohol:oxygen oxidoreductase, rxn39302; KEGG R01491
UDP-galactose + di-trans,poly-cis-Undecaprenyl phosphate <=> UMP + alpha-D-Galactosyl-diphosphoundecaprenol
  UDP-alpha-D-galactose:undecaprenyl-phosphate galactose phosphotransferase, rxn39303; KEGG R01535
H2O + Dimethylglycine + Electron-transferring flavoprotein <=> Formaldehyde + Sarcosine + Reduced electron-transferring flavoprotein
  N,N-dimethylglycine:electron-transfer flavoprotein oxidoreductase (demethylating), rxn39304; KEGG R01565; not balanced as written (CPDFORMERROR)
Pyruvate + H+ + Enzyme N6-(lipoyl)lysine <=> CO2 + [Dihydrolipoyllysine-residue acetyltransferase] S-acetyldihydrolipoyllysine
  pyruvate:[dihydrolipoyllysine-residue acetyltransferase]-lipoyllysine 2-oxidoreductase (decarboxylating, acceptor-acetylating), rxn39306; KEGG R01699
2-Oxoglutarate + H+ + Enzyme N6-(lipoyl)lysine <=> CO2 + [Dihydrolipoyllysine-residue succinyltransferase] S-succinyldihydrolipoyllysine
  2-oxoglutarate:[dihydrolipoyllysine-residue succinyltransferase]-lipoyllysine 2-oxidoreductase (decarboxylating, acceptor-succinylating), rxn39307; KEGG R01700
H+ + 3-Methyl-2-oxobutanoate + Enzyme N6-(lipoyl)lysine <=> CO2 + [Dihydrolipoyllysine-residue (2-methylpropanoyl)transferase] S-(2-methylpropanoyl)dihydrolipoyllysine
  3-methyl-2-oxobutanoate:[dihydrolipoyllysine-residue (2-methylpropanoyl)transferase] lipoyllysine 2-oxidoreductase (decarboxylating, acceptor-2-methylpropanoylating), rxn39308; KEGG R01701
H+ + 4MOP + Enzyme N6-(lipoyl)lysine <=> CO2 + S-(3-Methylbutanoyl)-dihydrolipoamide-E
  4-methyl-2-oxopentanoate:[dihydrolipoyllysine-residue (2-methylpropanoyl)transferase] lipoyllysine 2-oxidoreductase (decarboxylating, acceptor-2-methylpropanoylating), rxn39309; KEGG R01702
L-Inositol + CDP-diacylglycerol <=> CMP + H+ + Phosphatidylinositol
  CDP-diacylglycerol:myo-inositol 3-phosphatidyltransferase, rxn39311; KEGG R01802
S-Dihydroorotate + C15602 <=> Orotate + p-Hydroquinone
  (S)-dihydroorotate:quinone oxidoreductase, rxn39312; KEGG R01868; not balanced as written (CPDFORMERROR)
NH3 + DL-Glutamate => 2 H2O + H+ + 4-Amino-4-cyanobutanoic acid
  gamma-Amino-gamma-cyanobutanoate aminohydrolase, rxn39313; KEGG R01887
H2O + O-Acylcarnitine <=> Carnitine + Fatty acid
  O-Acylcarnitine acylhydrolase, rxn39314; KEGG R01924
H+ + 2-Oxoadipate + Enzyme N6-(lipoyl)lysine <=> CO2 + S-Glutaryldihydrolipoamide-E
  2-Oxoadipate:lipoamde 2-oxidoreductase(decarboxylating and acceptor-succinylating), rxn39315; KEGG R01940
NAD + 2 Reduced rubredoxin <=> NADH + H+ + 2 Oxidized rubredoxin
  rubredoxin:NAD+ oxidoreductase, rxn39316; KEGG R02000; Rhea 18597, 18598, 18599, 18600; not balanced as written (CPDFORMERROR)
NADP + 2 Reduced rubredoxin <=> NADPH + H+ + 2 Oxidized rubredoxin
  Reduced rubredoxin:NADP+ oxidoreductase, rxn39317; KEGG R02002; Rhea 13949, 13950, 13951, 13952; not balanced as written (CPDFORMERROR)
H2O + Phosphatidylglycerol <=> H+ + Glycerol-3-phosphate + 1,2-Diacyl-sn-glycerol
  Phosphatidylglycerol cholinephosphohydrolase, rxn39318; KEGG R02027
H2O + Phosphatidylethanolamine <=> H+ + Phosphoethanolamine + 1,2-Diacyl-sn-glycerol
  Phosphatidylethanolamine ethanolaminephosphohydrolase, rxn39319; KEGG R02052
H2O + Phosphatidylethanolamine <=> L-2-Lysophosphatidylethanolamine + Fatty acid
  phosphatidylethanolamine 2-acylhydrolase, rxn39320; KEGG R02053
H2O + Phosphatidylethanolamine <=> L-1-Lysophosphatidylethanolamine + Fatty acid
  phosphatidylethanolamine 1-acylhydrolase, rxn39321; KEGG R02054
CDPethanolamine + 1,2-Diacyl-sn-glycerol <=> CMP + H+ + Phosphatidylethanolamine
  CDPethanolamine:1,2-diacylglycerol ethanolaminephosphotransferase, rxn39322; KEGG R02057
H2O + Starch <=> Amylose + alpha-D-Glucose
  Dextrin 6-alpha-D-glucanohydrolase, rxn39323; KEGG R02109
Starch <=> Maltose + Maltodextrin
  1,4-alpha-D-Glucan maltohydrolase, rxn39324; KEGG R02112; not balanced as written (MI:C:12/H:22/O:11)
H2O + Steryl ester <=> Sterol + Fatty acid
  Steryl-ester acylhydrolase, rxn39325; KEGG R02115
Succinate + C15602 <=> Fumarate + p-Hydroquinone
  succinate:quinone oxidoreductase, rxn39326; KEGG R02164; not balanced as written (CPDFORMERROR)
H2O + H+ + N-Acyl-D-amino acid <=> Carboxylic acid + D-Amino acid
  N-acyl-D-amino acid amidohydrolase, rxn39327; KEGG R02192
NAD + (S)-20-Hydroxypregn-4-en-3-one <=> NADH + H+ + Progesterone
  20alpha-Hydroxy-4-pregnen-3-one:NAD+ 20-oxidoreductase, rxn39328; dG'0 6.4 +/- 0.3 kcal/mol (eQuilibrator); KEGG R02207; MetaCyc RXN-22017; Rhea 42108, 42109, 42110, 42111
NADP + (S)-20-Hydroxypregn-4-en-3-one <=> NADPH + H+ + Progesterone
  20alpha-Hydroxy-4-pregnen-3-one:NADP+ 20-oxidoreductase, rxn39329; dG'0 6.4 +/- 0.3 kcal/mol (eQuilibrator); KEGG R02209; Rhea 42112, 42113, 42114, 42115
H2O + 1,2-diacyl-sn-glycerol 3-phosphate <=> Phosphate + 1,2-Diacyl-sn-glycerol
  1,2-diacyl-sn-glycerol 3-phosphate phosphohydrolase, rxn39330; KEGG R02239
ATP + 1,2-Diacyl-sn-glycerol <=> ADP + H+ + 1,2-diacyl-sn-glycerol 3-phosphate
  ATP:1,2-diacylglycerol 3-phosphotransferase, rxn39331; KEGG R02240
CoA + Triglyceride <=> Acyl-CoA + 1,2-Diacyl-sn-glycerol
  acyl-CoA:1,2-diacyl-sn-glycerol O-acyltransferase, rxn39332; KEGG R02251
NADPH + H+ + 2 C15602 <=> NADP + 2 Semidione
  NADPH2:quinone oxidoreductase, rxn39335; KEGG R02364; not balanced as written (CPDFORMERROR)
CELB + C15602 <=> Cellobiose-1,5-lactone + p-Hydroquinone
  Cellobiose:quinone 1-oxidoreductase, rxn39336; KEGG R02365; not balanced as written (CPDFORMERROR)
NAD + Carnitine <=> NADH + H+ + 3-Dehydrocarnitine
  Carnitine:NAD+ 3-oxidoreductase, rxn39337; dG'0 4.0 +/- 1.1 kcal/mol (openTECR); KEGG R02395; Rhea 19265, 19266, 19267, 19268
Acetyl-CoA + Carnitine <=> CoA + O-Acetylcarnitine
  Acetyl-CoA:carnitine O-acetyltransferase, rxn39338; dG'0 -0.3 +/- 0.0 kcal/mol (openTECR); KEGG R02396
O2 + 2-Oxoglutarate + gamma-butyrobetaine => CO2 + Succinate + Carnitine
  4-Trimethylammoniobutanoate,2-oxoglutarate:oxygen oxidoreductase (3-hydroxylating), rxn39339; KEGG R02397; Rhea 24028, 24029, 24030, 24031
H+ + Carnitine => CO2 + 2-Methylcholine
  Carnitine carboxy-lyase, rxn39340; KEGG R02398; Rhea 21576, 21577, 21578, 21579
L-Cysteine + L-Selenocysteine => Sulfate + L-Cystine
  Coenzyme A:oxidized-glutathione oxidoreductase, rxn39341; KEGG R02409; not balanced as written (MI:H:1/O:-1|CI:1)
2 H2O + 2 ATP + Benzoyl-CoA + Reducedferredoxin <=> 2 ADP + 2 Phosphate + Cyclohexa-1,5-dienecarbonyl-CoA + Oxidizedferredoxin
  cyclohexa-1,5-diene-1-carbonyl-CoA:ferredoxin oxidoreductase (aromatizing, ATP-forming), rxn39342; KEGG R02451
Glutaryl-CoA + Electron-transferring flavoprotein <=> CO2 + Crotonyl-CoA + Reduced electron-transferring flavoprotein
  glutaryl-CoA:electron-transfer flavoprotein 2,3-oxidoreductase (decarboxylating), rxn39343; KEGG R02488; not balanced as written (CPDFORMERROR)
H2O + NADP + alpha-Tolualdehyde => NADPH + 2 H+ + Phenylacetic acid
  Aldehyde:NADP+ oxidoreductase, rxn39344; dG'0 -7.9 +/- 0.6 kcal/mol (eQuilibrator); KEGG R02537
H2O + 2-Phenylacetamide <=> NH3 + Phenylacetic acid
  2-phenylacetamide amidohydrolase, rxn39346; dG'0 -2.6 +/- 0.6 kcal/mol (eQuilibrator); KEGG R02540; MetaCyc RXN-12492; Rhea 64820, 64821, 64822, 64823
Glutaryl-CoA + Enzyme N6-(dihydrolipoyl)lysine <=> CoA + S-Glutaryldihydrolipoamide-E
  Glutaryl-CoA:dihydrolipoamide S-succinyltransferase, rxn39347; KEGG R02571
UDP-N-acetylglucosamine + Phosphatidylinositol <=> UDP + H+ + N-Acetyl-D-glucosaminylphosphatidylinositol
  UDP-N-acetyl-D-glucosamine:phosphatidylinositol N-acetyl-D-glucosaminyltransferase, rxn39349; KEGG R02654
Isobutyryl-CoA + Enzyme N6-(dihydrolipoyl)lysine <=> CoA + [Dihydrolipoyllysine-residue (2-methylpropanoyl)transferase] S-(2-methylpropanoyl)dihydrolipoyllysine
  2-methylpropanoyl-CoA:enzyme N6-(dihydrolipoyl)lysine S-(2-methylpropanoyl)transferase, rxn39350; KEGG R02662
S-Adenosyl-L-methionine + 3-Hydroxyanthranilate <=> S-Adenosyl-homocysteine + H+ + 3-Methoxyanthranilate
  unnamed reaction, rxn39351; KEGG R02671
H2O + 1,2-Diacyl-sn-glycerol <=> Glyceride + Fatty acid
  1,2-diacyl-sn-glycerol acylhydrolase, rxn39352; KEGG R02687
H2O + 1,2-Diacyl-sn-glycerol <=> 2-Glyceride + Fatty acid
  1,2-Diacyl-sn-glycerol acylhydrolase, rxn39353; KEGG R02688
UDP-glucose + 1,2-Diacyl-sn-glycerol <=> UDP + H+ + Glcbeta1->3acyl2Gro
  UDPglucose:1,2-diacylglycerol 3-D-glucosyltransferase, rxn39354; KEGG R02689
UDP-galactose + 1,2-Diacyl-sn-glycerol <=> UDP + H+ + MGDG
  UDP-alpha-D-galactose:1,2-diacyl-sn-glycerol 3-beta-D-galactosyltransferase, rxn39355; KEGG R02691
Cholesterol + 1,2-Diacyl-sn-glycerol <=> Glyceride + Cholesterol ester
  1,2-Diacyl-sn-glycerol:sterol O-acyltransferase, rxn39356; KEGG R02692
Sterol + 1,2-Diacyl-sn-glycerol <=> Glyceride + Steryl ester
  1,2-Diacyl-sn-glycerol:sterol O-acyltransferase, rxn39357; KEGG R02693
Dehydroacyl-CoA + 1,2-Diacyl-sn-glycerol <=> CoA + Triglyceride
  2,3-Dehydroacyl-CoA:1,2-diacylglycerol O-acyltransferase, rxn39358; KEGG R02694; not balanced as written (MI:C:-2/H:-2)
D-Glucose + Protein N-pros-phosphohistidine <=> Protein histidine + alpha-D-Glucose 6-phosphate
  protein-N(pi)-phosphohistidine:D-glucose 6-phosphotransferase, rxn39360; KEGG R02738
H2O + 2-Lysolecithin <=> Glycerophosphocholine + Fatty acid
  1-Acyl-sn-glycero-3-phosphocholine acylhydrolase, rxn39361; KEGG R02746
H2O + 2 Cytochrome c3+ + N2 <=> 2 Cytochrome c2+ + Nitrous oxide
  nitrogen:ferricytochrome-c oxidoreductase (N2O-forming), rxn39362; KEGG R02804
Thymidine + Base <=> Thymine + Deoxynucleoside
  Nucleoside:purine(pyrimidine) deoxy-D-ribosyltransferase, rxn39363; KEGG R02806; not balanced as written (CPDFORMERROR)
S-Adenosyl-L-methionine + Substituted amine <=> S-Adenosyl-homocysteine + H+ + Methylated amine
  S-Adenosyl-L-methionine:amine N-methyltransferase, rxn39364; KEGG R02808
3-phosphoadenylylsulfate + Substituted amine <=> Adenosine 3-5-bisphosphate + 2 H+ + Sulfamate
  3'-Phosphoadenylylsulfate:amine N-sulfotransferase, rxn39365; KEGG R02809
Cysteine => DL-Serine
  unnamed reaction, rxn39366; KEGG R02818; not balanced as written (MI:O:-1/S:1)
H2O + Epoxide <=> 1,2-Ethanediol
  epoxide hydrolase, rxn39367; KEGG R02822; not balanced as written (MI:H:2/R:-2)
NAD + D-Aldose <=> NADH + H+ + D-Aldonolactone
  D-Aldose:NAD+ 1-oxidoreductase, rxn39368; KEGG R02847; not balanced as written (CPDFORMERROR)
D-Serine + Amino acid(Arg-) => D-Lombricine + Ornithine
  unnamed reaction, rxn39369; KEGG R02854; not balanced as written (MI:C:2/H:6/N:1/O:3/P:1)
NADP + (R)-Acetoin <=> NADPH + H+ + DTYL
  unnamed reaction, rxn39370; dG'0 7.1 +/- 0.5 kcal/mol (eQuilibrator); KEGG R02856
DMAPP + alpha-Amino-beta-(3-indolyl)-propionic acid => PPi + Dimethylallyltryptophan
  unnamed reaction, rxn39371; KEGG R02943
Phosphatidylglycerol + L-Alanyl-tRNA <=> 3-O-L-Alanyl-1-O-phosphatidylglycerol + tRNA(Ala)
  L-alanyl-tRNA(Ala):phosphatidylglycerol alanyltransferase, rxn39375; KEGG R03039; Rhea 20489, 20490, 20491, 20492; not balanced as written (MI:C:-5/H:-11/N:5/O:-13/P:-2/R:-2|CI:2)
H2O + Plasmenylcholine <=> 1-Alkenylglycerophosphocholine + Fatty acid
  Plasmenylcholine 2-acylhydrolase, rxn39378; KEGG R03107
Cytochrome c3+ + PVA <=> H+ + Cytochrome c2+ + Oxidized polyvinyl alcohol
  Polyvinyl-alcohol:(acceptor) oxidoreductase, rxn39379; KEGG R03136; not balanced as written (CPDFORMERROR)
NAD + CoA + 3MOP <=> NADH + CO2 + (S)-2-Methylbutanoyl-CoA
  (S)-3-methyl-2-oxopentanoate:NAD+ 2-oxidoreductase (CoA-methylbutanoylating), rxn39381; KEGG R03171
A + (S)-2-Methylbutanoyl-CoA <=> Tiglyl-CoA + AH2
  (S)-2-methylbutanoyl-CoA:acceptor 2,3-oxidoreductase, rxn39382; KEGG R03172; not balanced as written (MI:H:-2/N:-1/R:-1)
Enzyme N6-(dihydrolipoyl)lysine + (S)-2-Methylbutanoyl-CoA <=> CoA + S-(2-Methylbutanoyl)-dihydrolipoamide-E
  (S)-2-methylbutanoyl-CoA:enzyme N6-(dihydrolipoyl)lysine S-(2-methylbutanoyl)transferase, rxn39383; KEGG R03174
(S)-2-Methylbutanoyl-CoA <=> Branched chain fatty acid
  unnamed reaction, rxn39384; KEGG R03175; not balanced as written (CPDFORMERROR)
Formate + Ferricytochrome c-553 <=> CO2 + Ferrocytochrome c-553
  Formate:ferricytochrome-c-553 oxidoreductase, rxn39385; KEGG R03215; not balanced as written (CPDFORMERROR)
2-Oxoglutarate + Ornithine <=> L-Glutamate + 2-Oxo-5-aminovalerate
  2,5-Diaminopentanoate:2-oxoglutarate aminotransferase, rxn39386; dG'0 -1.3 +/- 0.5 kcal/mol (eQuilibrator); KEGG R03248
2-Hydroxyethyl-ThPP + Enzyme N6-(lipoyl)lysine <=> TPP + [Dihydrolipoyllysine-residue acetyltransferase] S-acetyldihydrolipoyllysine
  unnamed reaction, rxn39387; KEGG R03270
ATP + beta-Alanine + 1-Methylhistidine <=> ADP + Phosphate + H+ + Anserine
  N(pi)-methyl-L-histidine:beta-alanine ligase (ADP-forming), rxn39388; KEGG R03286
H2O + Phosphatidylinositol <=> H+ + Inositol 1-phosphate + 1,2-Diacyl-sn-glycerol
  1-Phosphatidyl-D-myo-inositol inositolphosphohydrolase, rxn39389; KEGG R03332
H2O + Phosphatidylinositol <=> Carboxylic acid + 1-Acylglycerophosphoinositol
  1-Phosphatidyl-D-myo-inositol 2-acylhydrolase, rxn39390; KEGG R03360
ATP + Phosphatidylinositol <=> ADP + H+ + Phosphatidylinositol 4-phosphate
  ATP:1-Phosphatidyl-1D-myo-inositol 4-phosphotransferase, rxn39391; KEGG R03361
ATP + Phosphatidylinositol <=> ADP + H+ + 1-Phosphatidyl-1D-myo-inositol 3-phosphate
  ATP:1-phosphatidyl-1D-myo-inositol 3-phosphotransferase, rxn39392; KEGG R03362
H2O + 1-Phosphatidyl-1D-myo-inositol 3-phosphate <=> Phosphate + Phosphatidylinositol
  1-Phosphatidyl-1D-myo-inositol 3-phosphate 3-phosphohydrolase, rxn39393; KEGG R03363
Phosphatidylinositol <=> D-myo-Inositol 1,2-cyclic phosphate + 1,2-Diacyl-sn-glycerol
  1-Phosphatidyl-D-myo-inositol inositolphosphohydrolase (cyclic-phosphate-forming), rxn39394; KEGG R03364
GTP + L-Hydroxylysine <=> GDP + H+ + 5-Phosphonooxy-L-lysine
  GTP:5-hydroxy-L-lysine O-phosphotransferase, rxn39395; dG'0 0.8 +/- 0.6 kcal/mol (eQuilibrator); KEGG R03378; Rhea 19049, 19050, 19051, 19052
NAD + CoA + (S)-Methylmalonate semialdehyde <=> NADH + H+ + L-methylmalonyl-CoA
  3-Oxopropanoate:NAD+ oxidoreductase (decarboxylating, CoA-acetylating), rxn39396; KEGG R03381
ATP + CoA + Methylmalonate <=> PPi + AMP + L-methylmalonyl-CoA
  methylmalonate:CoA ligase (AMP-forming), rxn39397; KEGG R03383
H2O + L-2-Lysophosphatidylethanolamine <=> Glycerophosphoethanolamine + Fatty acid
  1-Acyl-sn-glycero-3-phosphoethanolamine aldehydohydrolase, rxn39398; KEGG R03416
H2O + L-1-Lysophosphatidylethanolamine <=> Glycerophosphoethanolamine + Fatty acid
  L-2-Lysophosphatidylethanolamine aldehydohydrolase, rxn39399; KEGG R03417
H2O + Phosphatidylinositol-4,5-bisphosphate <=> H+ + Ins(1,4,5)P3 + 1,2-Diacyl-sn-glycerol
  1-Phosphatidyl-1D-myo-inositol-4,5-bisphosphate inositoltrisphosphohydrolase, rxn39400; KEGG R03435
UDP-N-acetylglucosamine + N-Acetyl-D-galactosaminyl-polypeptide <=> UDP + H+ + N-Acetyl-beta-D-glucosaminyl-1,3-N-acetyl-D-galactosaminyl-R
  UDP-N-acetyl-D-glucosamine:O-glycosyl-glycoprotein (N-acetyl-D-glucosamine to N-acetyl-D-galactosaminyl-R) beta-1,3-N-acetyl-D-glucosaminyltransferase, rxn39401; KEGG R03513
GSH + RX <=> H+ + Halide + R-S-Glutathione
  RX:glutathione R-transferase, rxn39402; KEGG R03522; not balanced as written (CI:1)
H2O + D-Glucoside <=> ROH + alpha-D-Glucose
  D-Glucoside glucohydrolase, rxn39403; KEGG R03527
H+ + I- + 3-Iodo-L-tyrosine <=> L-Tyrosine + I2
  unnamed reaction, rxn39404; KEGG R03539
H2O + Prenol pyrophosphate <=> PPi + C17628
  prenyl-diphosphate diphosphohydrolase, rxn39405; KEGG R03541; not balanced as written (CPDFORMERROR)
O2 + Gallate => 2 H+ + 4-Carboxy-2-hydroxy-cis,cis-muconate
  gallate:oxygen 4,5-oxidoreductase (decyclizing), rxn39406; KEGG R03550; Rhea 28927, 28928, 28929, 28930
NADP + Secondary alcohol <=> NADPH + H+ + Ketone
  Secondary alcohol:NADP+ oxidoreductase, rxn39407; KEGG R03557
Agaritine + C16722 <=> H+ + gamma-L-Glutamyl-acceptor + 4-Hydroxymethylphenylhydrazine
  (gamma-L-Glutamyl)-N1-(4-hydroxymethylphenyl)hydrazine:(acceptor) gamma-glutamyltransferase, rxn39408; KEGG R03609
ATP + NH3 + Diphthine <=> PPi + AMP + H+ + Diphthamide
  diphthine:ammonia ligase (AMP-forming), rxn39410; KEGG R03613; not balanced as written (MI:+:1)
H2O + Limonoate D-ring-lactone <=> H+ + Limonoate
  Limonoate-D-ring-lactone lactonohydrolase, rxn39411; KEGG R03624
H2O + Oxidized dithiothreitol + Vitamin K <=> Dithiothreitol + Vitamin K epoxide
  Vitamin K:oxidized-dithiothreitol oxidoreductase, rxn39412; KEGG R03645
O2 + 2-Oxoglutarate + Oripavine => CO2 + Succinate + Formaldehyde + Morphinone
  Oripavine,2-oxoglutarate:oxygen oxidoreductase (6-O-demethylating), rxn39413; KEGG R03698; MetaCyc RXN-8151
H2O + 1,4-Lactone => H+ + 4-Hydroxybutanoate
  1,4-Lactone hydroxyacylhydrolase, rxn39414; KEGG R03708
2 NADPH + O2 + H+ + Octadecanal => H2O + 2 NADP + Formate + Heptadecane
  Octadecanal alkane-lyase, rxn39416; KEGG R03728; MetaCyc OCTADECANAL-DECARBONYLASE-RXN; Rhea 30415, 30416, 30417, 30418
ATP + Acylglycerol <=> ADP + Acyl-sn-glycerol 3-phosphate
  ATP:acylglycerol 3-phosphotransferase, rxn39417; KEGG R03754; not balanced as written (CPDFORMERROR)
Glyceride + Acyl-CoA <=> CoA + 1,2-Diacyl-sn-glycerol
  Acyl-CoA:2-acylglycerol O-acyltransferase, rxn39418; KEGG R03755
Glyceride + Dehydroacyl-CoA <=> CoA + 1,2-Diacyl-sn-glycerol
  2,3-Dehydroacyl-CoA:2-acylglycerol O-acyltransferase, rxn39419; KEGG R03756; not balanced as written (MI:C:-2/H:-2)
NADH + H+ + Cucurbitacin B => NAD + 23,24-Dihydrocucurbitacin B
  23,24-dihydrocucurbitacin:NAD+ delta23-oxidoreductase, rxn39420; dG'0 -15.5 +/- 0.4 kcal/mol (eQuilibrator); KEGG R03763; Rhea 20653, 20654, 20655, 20656
NADPH + H+ + Cucurbitacin B => NADP + 23,24-Dihydrocucurbitacin B
  23,24-dihydrocucurbitacin:NADP+ delta23-oxidoreductase, rxn39421; dG'0 -15.5 +/- 0.4 kcal/mol (eQuilibrator); KEGG R03764; Rhea 20649, 20650, 20651, 20652
L-Lysyl-tRNA + Phosphatidylglycerol <=> tRNA(Lys) + 3-Phosphatidyl-1'-(3'-O-L-lysyl)glycerol
  L-lysyl-tRNA(Lys):phosphatidylglycerol 3-O-lysyltransferase, rxn39422; KEGG R03771; Rhea 10668, 10669, 10670, 10671; not balanced as written (MI:C:-5/H:-11/N:5/O:-13/P:-2/R:-2|CI:2)
UDP-glucose + Anthocyanidin <=> UDP + H+ + Anthocyanidin 3-O-beta-D-glucoside
  UDPglucose:anthocyanidin 3-O-beta-D-glucosyltransferase, rxn39423; KEGG R03797
2 O2 + 2 2-Oxoglutarate + H+ + Gibberellin 19 => H2O + 3 CO2 + 2 Succinate + Gibberellin 20
  (gibberellin-19),2-oxoglutarate:oxygen oxidoreductase, rxn39424; KEGG R03807
Protein + L-Leucyl-tRNA <=> tRNA(Leu) + L-Leucyl-protein
  L-leucyl-tRNA(Leu):protein leucyltransferase, rxn39425; KEGG R03813; not balanced as written (MI:C:-10/H:-16/O:-13/P:-2/R:-1|CI:1)
2 Oxidized plastocyanin + Plastoquinol <=> 2 H+ + Plastoquinone + 2 Reduced plastocyanin
  plastoquinol:oxidized-plastocyanin oxidoreductase, rxn39426; KEGG R03817
2-Glyceride + Dehydroacyl-CoA <=> CoA + 1,2-Diacyl-sn-glycerol
  Acyl-CoA:2-acylglycerol O-acyltransferase, rxn39427; KEGG R03838; not balanced as written (MI:C:-2/H:-2)
ATP + 5'-Dephospho-DNA <=> ADP + H+ + DNA 5'-phosphate
  ATP:5'-dephosphopolynucleotide 5'-phosphotransferase, rxn39428; KEGG R03840
Protein + L-Arginyl-tRNA <=> tRNA(Arg) + L-Arginyl-protein
  L-arginyl-tRNA(Arg):protein arginyltransferase, rxn39429; KEGG R03862; not balanced as written (MI:C:-10/H:-16/O:-13/P:-2/R:-1|CI:1)
H2O + O2 + (S)-Methylmalonate semialdehyde => H2O2 + H+ + Methylmalonate
  (S)-Methylmalonate semialdehyde:oxygen oxidoreductase, rxn39430; dG'0 -41.5 +/- 0.8 kcal/mol (Group contribution); KEGG R03871
(S)-Methylmalonate semialdehyde => Methylmalonate
  unnamed reaction, rxn39431; dG'0 -52.7 +/- 0.8 kcal/mol (Group contribution); KEGG R03872; not balanced as written (MI:H:1/O:-1|CI:1)
H2O + Sucrose 6-phosphate <=> alpha-D-Glucose 6-phosphate + beta-D-Fructose
  Sucrose 6-phosphate fructohydrolase, rxn39433; KEGG R03921
H2O + beta-Alanyl-L-arginine <=> beta-Alanine + Amino acid(Arg-)
  beta-Alanyl-L-arginine hydrolase, rxn39435; KEGG R03935
S-Adenosyl-L-methionine + Xanthurenate <=> S-Adenosyl-homocysteine + H+ + 8-Methoxykynurenate
  unnamed reaction, rxn39437; KEGG R03955
H+ + I- + L-Diiodotyrosine <=> I2 + 3-Iodo-L-tyrosine
  unnamed reaction, rxn39438; KEGG R03973
H2O + ps_BS <=> 2-Acyl-sn-glycero-3-phosphoserine + Fatty acid
  phosphatidylserine 1-acylhydrolase, rxn39440; KEGG R04034
Isovaleryl-CoA + Electron-transferring flavoprotein <=> Dimethylacryloyl-CoA + Reduced electron-transferring flavoprotein
  3-Methylbutanoyl-CoA:(acceptor) oxidoreductase, rxn39441; KEGG R04096; not balanced as written (CPDFORMERROR)
Isovaleryl-CoA + Enzyme N6-(dihydrolipoyl)lysine <=> CoA + S-(3-Methylbutanoyl)-dihydrolipoamide-E
  3-methylbutanoyl-CoA:enzyme N6-(dihydrolipoyl)lysine S-(3-methylbutanoyl)transferase, rxn39442; KEGG R04097
H2O + Penicillin G <=> H+ + 6-Aminopenicillanate + Phenylacetic acid
  Penicillin amidohydrolase, rxn39443; dG'0 0.4 +/- 1.0 kcal/mol (openTECR); KEGG R04103; MetaCyc RXN-17099
Chondroitin <=> Dermatan
  Chondroitin-D-glucuronate 5-epimerase, rxn39444; KEGG R04104; not balanced as written (MI:C:-14/H:-20/N:-1/O:-12|CI:1)
O2 + Reduced flavoprotein + Fatty acid <=> H2O + Oxidized flavoprotein + alpha-Hydroxy fatty acid
  Fatty acid,reduced-flaboprotein:oxygen oxidoreductase (RH-hydroxylating or -epoxidizing), rxn39445; KEGG R04121; not balanced as written (CPDFORMERROR)
Transferrin[Fe(II)]2 <=> 2 Fe+2 + Apotransferrin
  unnamed reaction, rxn39446; KEGG R04124; not balanced as written (CPDFORMERROR)
Transferrin[Fe(III)]2 <=> 2 Fe+3 + Apotransferrin
  unnamed reaction, rxn39447; KEGG R04155; not balanced as written (CPDFORMERROR)
Geranylgeranyl diphosphate + DL-Glyceryl 1-phosphate <=> PPi + sn-3-O-(Geranylgeranyl)glycerol 1-phosphate
  geranylgeranyl diphosphate:sn-glyceryl phosphate geranylgeranyltransferase, rxn39448; KEGG R04158; Rhea 23404, 23405, 23406, 23407
L-Alanine + (S)-Methylmalonate semialdehyde <=> Pyruvate + L-3-Amino-isobutyrate
  L-Alanine:3-oxopropanoate aminotransferase, rxn39449; dG'0 0.1 +/- 0.5 kcal/mol (eQuilibrator); KEGG R04187; MetaCyc RXN-14265; Rhea 31071, 31072, 31073, 31074; also called L-alanine-(S)-methylmalonate semialdehyde aminotransferase
NADPH + H+ + (2S,4S)-4-Hydroxy-2,3,4,5-tetrahydrodipicolinate => H2O + NADP + tetrahydrodipicolinate
  2,3,4,5-tetrahydrodipicolinate:NADP+ 4-oxidoreductase, rxn39452; dG'0 -13.2 +/- 0.4 kcal/mol (eQuilibrator); KEGG R04199; Rhea 35331, 35332, 35333, 35334
H+ + 3MOP + Enzyme N6-(lipoyl)lysine <=> CO2 + S-(2-Methylbutanoyl)-dihydrolipoamide-E
  (S)-3-Methyl-2-oxopentanoate:[dihydrolipoyllysine-residue (2-methylpropanoyl)transferase] lipoyllysine 2-oxidoreductase (decarboxylating, acceptor-2-methylpropanoylating), rxn39453; KEGG R04225
H2O + THF-L-glutamate <=> L-Glutamate + Tetrahydrofolate
  tetrahydropteroyl-poly-gamma-glutamate gamma-glutamylhydrolase, rxn39454; KEGG R04242; not balanced as written (MI:C:-5/H:-6/N:-1/O:-3|CI:1)
H2O + 4-Imidazolone-5-propanoate => NH3 + Formate + 4-Oxoglutaramate
  unnamed reaction, rxn39455; KEGG R04283; not balanced as written (MI:H:2/O:2)
NADH + O2 + H+ + Linalool => H2O + NAD + (E)-3,7-Dimethylocta-1,6-diene-3,8-diol
  linalool,NADH:oxygen oxidoreductase (8-hydroxylating), rxn39458; KEGG R04366
H2O + 7-Methylguanosine 5'-triphospho-5'-polynucleotide <=> H+ + 7-Methylguanosine 5'-phosphate + Polynucleotide 5'-diphosphate
  m7G5'ppp5'N m7GMP phosphohydrolase, rxn39459; KEGG R04368
H+ + Methanol + Corrinoid <=> H2O + Methylcorrinoid
  methanol:[Co(I) corrinoid protein] Co-methyltransferase, rxn39460; KEGG R04384
UDP-galactose + MGDG <=> UDP + H+ + 2,3-Di-O-acyl-1-O-(6-O-alpha-D-galactosyl-beta-D-galactosyl)-D- glycerol
  UDP-alpha-D-galactose:1,2-diacyl-3-beta-D-galactosyl-sn-glycerol 6-alpha-D-galactosyltransferase, rxn39462; KEGG R04469
H2O + 2,3-Di-O-acyl-1-O-(6-O-alpha-D-galactosyl-beta-D-galactosyl)-D- glycerol <=> Galactose + MGDG
  Digalactosyl-diacylglycerol galactohydrolase, rxn39463; KEGG R04470
2 MGDG <=> 2,3-Di-O-acyl-1-O-(6-O-alpha-D-galactosyl-beta-D-galactosyl)-D- glycerol + 1,2-Diacyl-sn-glycerol
  3-beta-D-Galactosyl-1,2-diacylglycerol:mono-beta-D-galactosyldiacyl glycerol beta-D-galactosyltransferase, rxn39464; KEGG R04472
Undecaprenyl diphospho N-acetyl-glucosamine + UDP-N-acetyl-D-mannosaminouronate <=> UDP + H+ + N-Acetyl-beta-D-mannosaminuronosyl-(1->4)-N-acetyl-alpha-D-glucosaminyl-diphospho-ditrans,octacis-undecaprenol
  UDP-N-acetyl-alpha-D-mannosaminouronate:lipid I N-acetyl-alpha-D-mannosaminouronosyltransferase, rxn39465; dG'0 -2.0 +/- 0.5 kcal/mol (eQuilibrator); KEGG R04477
4-Carboxy-2-oxo-3-hexenedioate <=> 4-Carboxy-2-hydroxy-cis,cis-muconate
  4-Carboxy-2-oxo-3-hexenedioate delta2,delta4-2-oxo,delta3-isomerase, rxn39466; dG'0 3.9 +/- 0.2 kcal/mol (eQuilibrator); KEGG R04482; Rhea 58504, 58505, 58506, 58507
Acetyl-CoA + Poly(sialoside) <=> CoA + Polysialic acid acetylated at O-7
  Acetyl-CoA:polysialic-acid O-acetyltransferase, rxn39467; KEGG R04484
Phosphatidylglycerol + Membrane-derived-oligosaccharide D-glucose <=> Membrane-derived-oligosaccharide 6-(glycerophospho)-D-glucose + 1,2-Diacyl-sn-glycerol
  Phosphatidylglycerol:membrane-derived-oligosaccharide-D-glucose glycerophosphotransferase, rxn39468; KEGG R04511; not balanced as written (CPDFORMERROR)
Retinol + Lecithin <=> 3-Lysolecithin + Retinyl-ester-(cellular-retinol-binding-protein)
  Phosphatidylcholine:retinol-(cellular-retinol-binding-protein) O-acyltransferase, rxn39469; KEGG R04514
H2O + D-Galactosyl-3-(N-acetyl-beta-D-galactosaminyl)-L-serine <=> beta-D-Galactopyranosyl-(1->3)-N-acetyl-D-galactosamine + Protein serine
  peptide-D-galactosyl-N-acetyl-alpha-D-galactosaminyl-L-serine D-galactosyl-N-acetyl-galactosaminohydrolase, rxn39470; KEGG R04527
UDPMurAc(oyl-L-Ala-D-gamma-Glu-L-Lys-D-Ala-D-Ala) + L-Alanyl-tRNA <=> UDP-N-acetylmuramoyl-L-alanyl-D-glutamyl-N6-(L-alanyl)-L-lysyl-D- alanyl-D-alanine + tRNA(Ala)
  L-alanyl-tRNA(Ala):UDP-N-acetylmuramoyl-L-alanyl-D-glutamyl-L-lysyl-D-alanyl-D-alanine N6-alanyltransferase, rxn39471; KEGG R04613; not balanced as written (MI:C:-5/H:-12/N:5/O:-13/P:-2/R:-2|CI:1)
ATP + Ala-Ala + UDP-N-acetylmuramoyl-L-alanyl-D-gamma-glutamyl-meso-2-6-diaminopimelate <=> ADP + Phosphate + H+ + UDP-N-acetylmuramoyl-L-Ala-D-gamma-Glu-6-carboxy-L-Lys-(D-Ala)2
  UDP-N-acetylmuramoyl-L-alanyl-D-glutamyl-meso-2,6-diaminoheptanedioate:D-alanyl-D-alanine ligase(ADP-forming), rxn39472; dG'0 -5.0 +/- 0.5 kcal/mol (eQuilibrator); KEGG R04617; MetaCyc UDP-NACMURALGLDAPAALIG-RXN; Rhea 28374, 28375, 28376, 28377
GSH + L-Selenocysteine => Sulfate + S-Glutathionyl-L-cysteine
  unnamed reaction, rxn39473; KEGG R04860; not balanced as written (MI:H:1/O:-1|CI:1)
6 NH3 + Cobyrinate + 1-Aminopropan-2-ol <=> 7 H2O + 2 H+ + Cobinamide
  unnamed reaction, rxn39476; KEGG R04975; not balanced as written (MI:-:1|CI:-2)
S-Adenosyl-L-methionine + Kaempferol <=> S-Adenosyl-homocysteine + 3-Methoxyapigenin
  S-Adenosyl-L-methionine:kaempferol 3-O-methyltransferase, rxn39477; KEGG R05035; MetaCyc RXN-13935
D-Aspartate + D-4-Hydroxy-2-oxoglutarate <=> Oxaloacetate + L-erythro-4-Hydroxyglutamate
  D-aspartate:2-oxoglutarate aminotransferase, rxn39478; dG'0 -0.6 +/- 0.5 kcal/mol (eQuilibrator); KEGG R05053
2 Cytochrome c3+ + NA 1986 <=> 2 Cytochrome c2+ + 2-Propyn-1-al
  2-propyn-1-ol:cytochrome-c oxidoreductase, rxn39479; KEGG R05062
H2O + (S)-3-Hydroxyisobutyryl-CoA => CoA + H+ + (S)-3-Hydroxyisobutyrate
  (S)-3-Hydroxyisobutyryl-CoA hydrolase, rxn39480; dG'0 -7.0 +/- 0.4 kcal/mol (eQuilibrator); KEGG R05064
UDP + H+ + TGDG <=> UDP-galactose + 2,3-Di-O-acyl-1-O-(6-O-alpha-D-galactosyl-beta-D-galactosyl)-D- glycerol
  unnamed reaction, rxn39481; KEGG R05080
Dimethylallyltryptophan <=> Elymoclavine
  unnamed reaction, rxn39482; KEGG R05088; not balanced as written (MI:H:-1/O:-1|CI:1)
H2O + Poly-beta-hydroxybutyrate <=> (R)-3-((R)-3-Hydroxybutanoyloxy)butanoate + Poly[(R)-3-hydroxybutanoate]x
  unnamed reaction, rxn39483; KEGG R05118; not balanced as written (MI:C:8/H:11/O:4|CI:-1)
H2O + Quinoline + A <=> 2-Quinolone + AH2
  Quinoline:acceptor 2-oxidoreductase (hydroxylating), rxn39486; KEGG R05152; not balanced as written (MI:H:-2/N:-1/R:-1)
[Protein]-L-serine <=> [Protein]-D-serine
  [Protein]-L-serine epimerase, rxn39488; KEGG R05175
2 NADPH + Acetyl-CoA + 2 H+ + Malonyl-CoA <=> H2O + 2 NADP + 2 CoA + CO2 + Higher fatty acid
  acyl-CoA:malonyl-CoA C-acyltransferase(decarboxylating, oxoacyl- and enoyl-reducing and thioester-hydrolysing), rxn39489; KEGG R05188; not balanced as written (MI:C:-1/O:1/R:1|CI:1)
2 NADPH + 3 H+ + Methylmalonyl-CoA + Acyl-CoA <=> H2O + 2 NADP + CoA + CO2 + Multi-methyl-branched acyl-CoA
  Acyl-CoA:methylmalonyl-CoA C-acyltransferase (decarboxylating, oxoacyl- and enoyl-reducing), rxn39490; KEGG R05189; not balanced as written (MI:C:1/H:2)
2 NADPH + Acetyl-CoA + 4 H+ + Malonyl-CoA <=> H2O + 2 NADP + CoA + CO2 + Long-chain acyl-CoA
  acyl-CoA:malonyl-CoA C-acyltransferase(decarboxylating, oxoacyl- and enoyl-reducing), rxn39491; KEGG R05190; not balanced as written (MI:C:-1/H:-3|CI:-1)
2 Cytochrome c3+ + Ethanol <=> Acetaldehyde + 2 Cytochrome c2+
  ethanol:cytochrome c oxidoreductase, rxn39492; KEGG R05198
S-Adenosyl-L-methionine + (S)-6-O-Methylnorlaudanosoline <=> S-Adenosyl-homocysteine + H+ + (S)-Norreticuline
  S-Adenosyl-L-methionine:3'-hydroxy-N-methyl-(S)-coclaurine 4'-O-methyltransferase, rxn39493; KEGG R05212